SWI/SNF complex component SNF11
KEGG ortholog K11774
Symbol: SNF11

[Genes in model organisms]
* Saccharomyces cerevisiae (budding yeast): SNF11
